Category: Plasma membrane
Organism: Homo sapiens
Source: HPA subcellular, location

Members (2172):
- AADAT, AAK1, AAMP, ABCA1, ABCA12, ABCA7, ABCB1, ABCB11, ABCB4, ABCB6, ABCC1, ABCC3, ABCC4, ABCC5, ABCC6, ABCC9, ABCG2, ABHD3, ABI1, ACIN1, ACKR3, ACOT9, ACP4, ACTL10, ACTN1, ACTR10, ACTR6, ADA, ADAM10, ADAM12, ADAM28, ADAM33, ADAMTS1, ADAMTS2, ADAMTSL4, ADAP1, ADCK5, ADCY3, ADCY4, ADCY5, ADCY7, ADCY8, ADCY9, ADD1, ADD2, ADD3, ADGRA2, ADGRB2, ADGRD1, ADGRE5
- ADGRG2, ADGRG7, ADGRL2, ADH1A, ADH1B, ADH1C, ADH7, ADK, ADORA1, ADPRHL1, ADRA1B, ADRB2, ADRM1, ADSS2, AFAP1L2, AFDN, AFM, AGER, AGRN, AGTPBP1, AHNAK, AHNAK2, AIFM2, AJM1, AKAP10, AKAP11, AKAP12, AKAP5, AKR1B10, AKR1B15, AKT3, AKTIP, ALDH3A1, ALK, ALOX15B, ALOXE3, ALPG, ALPI, ALPP, AMACR, AMDHD1, AMER1, AMER2, AMIGO2, AMPH, ANK2, ANK3, ANKEF1, ANKFN1, ANKIB1
- ANKLE2, ANKRA2, ANKRD13A, ANKRD13B, ANKRD30BL, ANKRD35, ANKRD42, ANKRD45, ANKS1B, ANO1, ANO10, ANO2, ANO6, ANPEP, ANXA1, ANXA13, ANXA2, ANXA3, AP2M1, APBB1, APBB1IP, APC, APLP1, APMAP, APOBR, APOD, APOLD1, APPL1, AQP1, AQP10, AQP11, AQP3, AQP4, AQP5, ARAF, ARAP1, ARF1, ARHGAP15, ARHGAP17, ARHGAP18, ARHGAP19, ARHGAP21, ARHGAP22, ARHGAP23, ARHGAP24, ARHGAP29, ARHGAP33, ARHGAP36, ARHGAP40, ARHGAP45
- ARHGAP9, ARHGDIG, ARHGEF1, ARHGEF11, ARHGEF12, ARHGEF15, ARHGEF17, ARHGEF18, ARHGEF26, ARHGEF28, ARHGEF40, ARHGEF5, ARHGEF6, ARID4A, ARID5B, ARK2C, ARL13A, ARL4C, ARL9, ARMCX5, ARMH1, ARMH4, ARPC5, ARRB2, ARRDC4, ARVCF, ASAP1, ASAP2, ASB5, ASGR2, ASH2L, ASIC1, ASPM, ASPSCR1, ATG13, ATG3, ATG7, ATIC, ATOX1, ATP10D, ATP12A, ATP13A3, ATP13A5, ATP1A1, ATP1B3, ATP23, ATP2A2, ATP2B1, ATP2B4, ATP2C2
- ATP4B, ATP6V0A2, ATP6V1D, ATP6V1H, ATP8A2, ATP8B1, ATP8B2, ATXN10, ATXN3, ATXN7L3, AVEN, AVPI1, AXIN2, AXL, B2M, B3GALT2, BACE1, BAIAP2, BAIAP2L1, BANK1, BASP1, BBOF1, BCAR1, BCAR3, BCDIN3D, BCL2L12, BCL6B, BCORL1, BCR, BDKRB2, BEND6, BFSP1, BFSP2, BICD2, BIN2, BLNK, BLVRB, BMP2, BMPR2, BMX, BOC, BORCS5, BRAF, BRPF1, BSDC1, BTBD18, BTK, BTN2A1, BTN3A3, BTRC
- BZW2, C11orf42, C12orf60, C14orf93, C16orf74, C17orf58, C18orf21, C1QBP, C1orf54, C1orf74, C20orf141, C20orf173, C22orf15, C2CD2L, C2orf72, C3orf20, C3orf38, C8A, C8orf33, C9orf153, CA14, CA9, CACNA1C, CACNA1E, CACNA1I, CACNA2D2, CADM1, CADM4, CALCRL, CALD1, CALHM4, CALML5, CALN1, CAMK2A, CAMK2B, CAMK2D, CAMK2G, CAP2, CAPS, CAPSL, CARMIL1, CASKIN2, CASP4, CASP7, CAST, CATSPER2, CAV3, CAVIN1, CAVIN2, CAVIN3
- CAVIN4, CC2D1A, CCBE1, CCDC107, CCDC112, CCDC124, CCDC136, CCDC15, CCDC154, CCDC168, CCDC24, CCDC28A, CCDC59, CCDC62, CCDC66, CCDC69, CCDC8, CCDC81, CCDC88A, CCDC93, CCDC97, CCKAR, CCKBR, CCN5, CCNT2, CCNYL1, CCR2, CCR3, CCR4, CCR9, CCT3, CD109, CD163, CD164L2, CD180, CD2, CD200R1, CD226, CD248, CD274, CD28, CD2AP, CD300A, CD300LB, CD33, CD34, CD37, CD38, CD3E, CD3G
- CD4, CD40, CD40LG, CD44, CD46, CD47, CD48, CD79B, CD81, CD83, CD84, CD86, CD8A, CD8B, CD9, CD93, CD99L2, CDAN1, CDC42BPA, CDC42EP1, CDC42EP3, CDC42EP4, CDCA4, CDH1, CDH13, CDH15, CDH2, CDH26, CDH3, CDH4, CDH5, CDH6, CDH8, CDIPT, CDK16, CDK5, CDK7, CDRT15, CDV3, CEACAM5, CEACAM7, CEBPE, CELSR1, CEMIP2, CEP55, CEP76, CFAP126, CFAP157, CFAP299, CFAP418
- CFAP97D1, CFL1, CFL2, CFLAR, CGN, CHIC2, CHMP2A, CHRM2, CHRM3, CHRNA1, CHRNA2, CHRNA3, CHRNA5, CHRND, CIAO3, CIB1, CIB3, CIMIP6, CIP2A, CKAP5, CLCA2, CLCA4, CLCN5, CLCN6, CLDN19, CLDN2, CLDN20, CLDN23, CLDN4, CLEC2A, CLEC4F, CLEC5A, CLIC2, CLIC4, CLIC5, CLIP2, CLTB, CLUL1, CMKLR2, CMTM4, CMTM7, CMYA5, CNGA1, CNGA4, CNGB1, CNKSR2, CNNM1, CNNM4, CNP, CNPY3
- CNR1, CNTRL, COBL, COG3, COL17A1, COL4A5, COL5A3, COL6A2, COLQ, COMMD4, COMTD1, COPRS, COQ7, CORIN, CORO1B, CORO2A, CORO2B, COX6B2, CPA4, CPEB3, CPNE9, CPPED1, CPZ, CR1, CRCP, CREB3, CREB5, CRHR2, CRIP1, CRIP2, CRK, CRLF2, CRLF3, CROCC, CRTC1, CRYAB, CRYBG3, CRYL1, CSAD, CSDE1, CSF1, CSF1R, CSMD3, CSNK1D, CSPG4, CSPG5, CST6, CTNNA1, CTNNB1, CTNND1
- CTSF, CTSV, CTTN, CTXN1, CUEDC1, CUTA, CWH43, CX3CL1, CX3CR1, CXADR, CXCR2, CYB5D2, CYBC1, CYBRD1, CYFIP2, CYP20A1, CYP2C18, CYP2C8, CYP2C9, CYTH2, CYTH4, DAAM1, DAB2, DAG1, DAGLB, DAW1, DBN1, DBNL, DCAF16, DCBLD2, DCHS1, DCHS2, DCT, DCUN1D2, DDAH1, DDIAS, DDIT4L, DDR1, DDR2, DDX4, DDX6, DDX60L, DENND6B, DFFA, DGKB, DGKG, DGKH, DHDDS, DHRS7B, DIAPH1
- DIAPH3, DIO2, DIRAS1, DIS3L, DISP1, DLG1, DLG2, DLGAP3, DLL1, DLL3, DMWD, DNAAF4, DNAH6, DNAJA4, DNAJB13, DNAJB4, DNAJC6, DNAJC9, DOCK1, DOCK4, DOCK8, DOK2, DOK3, DPCD, DPYSL2, DRD1, DRD4, DRP2, DSC2, DSC3, DSEL, DSTN, DUS1L, DUSP15, DVL1, DVL3, DXO, DYNC1LI1, DYSF, ECM2, ECSCR, EDIL3, EDNRA, EDNRB, EEF1AKMT1, EEF2, EFCAB2, EFHC1, EFNB1, EFR3A
- EFR3B, EGFR, EHBP1, EHBP1L1, EHD1, EHD2, EHD3, EHD4, EIF2B2, EIF4B, EIF5A, EIF5AL1, EIF5B, ELAPOR1, ELMO3, ELN, EMP3, ENAH, ENC1, ENG, ENKD1, ENO1, ENO2, ENO3, ENOX1, ENOX2, EPB41, EPB41L1, EPB41L2, EPB41L3, EPB41L4A, EPB41L4B, EPB41L5, EPCAM, EPHA2, EPHA3, EPHA5, EPHB1, EPHB2, EPN1, EPOR, EPS8, EQTN, ERAP1, ERBB2, ERBB3, ERBIN, ERC1, ERCC4, ERF
- ERMN, ERVFRD-1, ESYT2, ETAA1, ETNK1, ETS2, EVA1A, EVA1B, EVI2A, EVI2B, EXOC1, EXOC3, EXOC3L1, EXOC7, EYS, EZR, F2RL1, F2RL3, FABP2, FABP3, FABP5, FADS2, FAIM, FAM161B, FAM163B, FAM171A1, FAM186A, FAM193A, FAM209A, FAM210B, FAM47E, FAM53A, FAM72A, FAM72B, FAM72C, FAM72D, FAS, FASN, FBLN2, FBLN5, FBLN7, FBN1, FBP2, FBRSL1, FBXL2, FBXO16, FBXO38, FBXO41, FBXO45, FBXW11
- FCAR, FCGBP, FCGR1A, FCGR2A, FCGR2C, FCHSD2, FCMR, FER1L5, FER1L6, FFAR1, FFAR4, FGD1, FGD5, FGR, FHIT, FHL1, FILIP1, FILIP1L, FKBP2, FLACC1, FLAD1, FLCN, FLNA, FLNB, FLNC, FLOT1, FLOT2, FLRT3, FLT1, FMN2, FMNL2, FMNL3, FNBP1, FRMD3, FRMD7, FRMD8, FRS2, FSCN1, FSD1L, FTCD, FUT2, FXYD3, FYB1, FYN, FZD1, FZD4, FZD6, GAB1, GAB2, GABARAPL1
- GABRA1, GABRA2, GABRA3, GABRA5, GABRG1, GABRG3, GAD1, GADL1, GAGE1, GAGE10, GAGE12B, GAGE12F, GAGE12G, GAGE12H, GAGE12J, GAGE13, GAGE2A, GAGE2E, GALNT10, GALNT12, GALR1, GAP43, GAPDH, GAPT, GAPVD1, GAS2, GAS2L1, GAS7, GAS8, GBP4, GCA, GCC1, GCLM, GDE1, GDI1, GDI2, GFI1B, GFOD1, GFRA2, GFRA3, GFRAL, GGTA1, GHR, GINM1, GIPC1, GJB7, GJC1, GJC2, GLDN, GLI1
- GLO1, GLP2R, GLRA1, GLRA2, GLRA3, GLRX, GLUL, GMIP, GNAI2, GNAQ, GNAS, GNB1, GNB2, GNB3, GNB4, GNG2, GP6, GP9, GPBP1, GPBP1L1, GPC1, GPC3, GPC4, GPI, GPR142, GPR143, GPR148, GPR156, GPR157, GPR160, GPR171, GPR173, GPR174, GPR183, GPR20, GPR27, GPR37L1, GPR50, GPR63, GPRC5A, GPRC5C, GPRIN1, GPRIN2, GPX8, GRAMD1A, GRAMD1B, GRAMD1C, GRAP2, GRB7, GRID2IP
- GRIK1, GRIK5, GRK3, GRK4, GRK5, GRPR, GSDMA, GTSE1, GUCA1A, GUK1, GYPA, GYPC, HAPLN3, HARBI1, HAS1, HAUS7, HCFC2, HCK, HCLS1, HCRTR2, HCST, HEG1, HELZ, HENMT1, HERC2, HERPUD1, HFE, HIDE1, HIF3A, HINT1, HIP1R, HLA-A, HLA-E, HMGCS1, HMOX1, HOMER3, HPS3, HPS4, HRH1, HS6ST2, HS6ST3, HSFX2, HSH2D, HSP90AB1, HSPB1, HTR1B, HTR7, HTRA1, HUNK, HYCC1
- HYI, HYLS1, ICAM1, ICAM2, ICOS, ICOSLG, IFFO2, IFIT5, IFITM1, IFITM5, IFNGR1, IFRD1, IGF1R, IGFL2, IGFLR1, IGKV3-11, IGKV3-15, IGKV3-20, IGKV3-7, IGKV3D-11, IGKV3D-15, IGKV3D-20, IGKV3D-7, IKZF5, IL10RA, IL11RA, IL12RB1, IL12RB2, IL13RA2, IL15RA, IL16, IL17RB, IL1R1, IL1RAPL2, IL1RL1, IL21R, IL2RG, IL31RA, IL36G, IL4R, IL6ST, IL7R, ILDR2, IMPG1, IMUP, INPP5A, INSR, INTS12, IPCEF1, IQCE
- IQGAP1, IQGAP2, IRAG2, IRAK4, IRS1, ISLR, ITGA2B, ITGA3, ITGA4, ITGA7, ITGA8, ITGA9, ITGAX, ITGB1, ITGB2, ITGB3, ITGB4, ITGB5, ITGB7, ITGB8, ITM2A, ITPKA, ITPRID2, ITSN1, ITSN2, IYD, JAG1, JAK2, JAK3, JAM2, JAML, JMJD4, JPT2, JUP, KANK1, KANK3, KANSL2, KARS1, KATNB1, KCNA6, KCNA7, KCNAB1, KCNB2, KCNE3, KCNG4, KCNH8, KCNJ13, KCNJ15, KCNJ3, KCNK17
- KCNK6, KCNK7, KCNK9, KCNN2, KCNN3, KCNN4, KCNQ1, KCNS1, KCNS3, KCNT1, KCNU1, KCNV1, KDF1, KEL, KIAA1328, KIAA1958, KIF14, KIF17, KIF19, KIF21B, KIF26A, KIF26B, KIF5A, KISS1R, KIT, KLC1, KLC2, KLF9, KLHDC7B, KLHL41, KLHL5, KLHL6, KLHL7, KLK7, KLRC1, KLRC2, KLRF1, KLRK1, KMT2D, KMT5B, KNDC1, KNSTRN, KNTC1, KPLCE, KPTN, KRBOX5, KRT75, KRT77, KRTAP25-1, L1CAM
- LAIR1, LAMA4, LAMC1, LAMTOR1, LAPTM4A, LASP1, LAT, LAT2, LAX1, LCP1, LCTL, LDB2, LEMD1, LENG1, LEP, LEPR, LGALS3, LGALS4, LGALS8, LGR6, LHCGR, LHFPL2, LILRA6, LILRB3, LIMA1, LINGO1, LIPI, LIPJ, LMCD1, LMOD2, LMTK2, LNX2, LONRF1, LONRF3, LOXHD1, LPAR3, LPAR4, LPAR6, LPIN1, LPIN2, LPP, LRAT, LRCH2, LRFN2, LRP1, LRP11, LRP12, LRRC15, LRRC26, LRRC45
- LRRC46, LRRC69, LRRC7, LRRC9, LRRFIP2, LRRIQ3, LSMEM2, LSR, LST1, LTB4R2, LUZP2, LY6K, LY9, LYN, LYPD1, LYST, LZTS1, LZTS2, MACF1, MADD, MAK, MAMDC2, MAP2, MAP2K1, MAP2K7, MAP3K12, MAP3K21, MAP3K6, MAP3K7, MAP4, MAP4K1, MAP4K5, MAP7D3, MAPK8IP1, MAPK9, MAPT, MARCHF10, MARCHF7, MARCKS, MARK2, MAS1L, MAT2B, MATCAP2, MBP, MC5R, MCAM, MCEMP1, MCF2, MCTS1, MCTS2
- MDGA1, ME1, MEFV, MEGF10, MERTK, MET, METAP1, METAP2, METTL25, MFSD1, MFSD2A, MGAT4C, MICAL1, MICAL2, MICAL3, MICB, MIEN1, MISP, MKLN1, MKRN3, MLF1, MLF2, MLIP, MLKL, MLNR, MMACHC, MME, MMP10, MMP15, MMP24, MMP25, MMTAG2, MORN3, MPHOSPH8, MPHOSPH9, MPI, MPIG6B, MPL, MPP1, MPZL1, MR1, MRGPRF, MRNIP, MRPL42, MRPL44, MRPL58, MS4A1, MS4A12, MS4A14, MS4A15
- MSLN, MSN, MTCP1, MTM1, MTPN, MTSS1, MUC1, MUC20, MYH11, MYH9, MYL4, MYLK, MYO10, MYO1B, MYO1C, MYO1E, MYO1G, MYO3A, MYO5B, MYO9A, MYOF, N4BP2, NAA35, NAB1, NAIF1, NALCN, NAP1L2, NAPG, NCAM1, NCAM2, NCK1, NCKAP1L, NCKAP5, NCKIPSD, NCOA1, NCS1, NDC1, NDRG4, NECTIN2, NECTIN4, NEO1, NEXN, NF1, NF2, NFAM1, NFE2L2, NFKBID, NFX1, NGEF, NGFR
- NHERF1, NHERF2, NHSL2, NHSL3, NIBAN1, NIBAN2, NID2, NINJ2, NKTR, NKX2-8, NLGN1, NLRC4, NLRX1, NMB, NMBR, NME5, NMT1, NMT2, NMUR2, NOS1, NOTCH2, NOTCH3, NOXRED1, NPAP1, NPFFR2, NPL, NPR1, NPTN, NPTXR, NRAS, NRCAM, NRP2, NRSN1, NRXN1, NSD1, NSFL1C, NT5C1B, NT5E, NTNG1, NTNG2, NTRK2, NTSR1, NUDCD3, NUMB, NUP35, NUS1, OAS3, OBSCN, OCA2, OCLN
- OCM, OCM2, ODR4, OGT, OLFM4, OLIG2, OLR1, OPHN1, OPRK1, OR10P1, OR13C2, OR13C5, OR13C9, OR2C3, OR6B2, OR6B3, OR6C6, OSBPL6, OSBPL7, OSCAR, OSCP1, OSR2, OTOP2, OTULIN, OXGR1, P2RX5, P3H3, PACS1, PACSIN2, PACSIN3, PAFAH1B2, PAG1, PAIP1, PAK1, PAK4, PALLD, PALM, PALM2AKAP2, PALM3, PALMD, PALS1, PANX1, PANX2, PAQR8, PARD3, PARD6A, PARD6B, PARD6G, PARP6, PARVB
- PAWR, PCBD2, PCDH15, PCDH17, PCDH7, PCDHA1, PCDHA12, PCDHA4, PCDHA5, PCDHB1, PCDHB11, PCDHB12, PCDHB16, PCDHB4, PCDHB5, PCDHGA1, PCDHGA10, PCDHGA11, PCDHGA12, PCDHGA2, PCDHGA3, PCDHGA4, PCDHGA5, PCDHGA6, PCDHGA7, PCDHGA8, PCDHGA9, PCDHGB1, PCDHGB2, PCDHGB3, PCDHGB4, PCDHGB5, PCDHGB6, PCDHGB7, PCDHGC3, PCDHGC4, PCDHGC5, PCLO, PCMTD1, PDAP1, PDCD7, PDE3A, PDE4A, PDE4D, PDE9A, PDGFC, PDGFRA, PDHX, PDLIM1, PDLIM4
- PDLIM5, PDPN, PDZD2, PDZD8, PEBP1, PECAM1, PFDN1, PGAP3, PGLYRP4, PGPEP1L, PGRMC2, PGS1, PHACTR1, PHACTR2, PHACTR4, PHEX, PHF20L1, PHGDH, PHLDB1, PHLDB2, PHLDB3, PHOSPHO1, PHPT1, PI3, PI4K2A, PI4KA, PIEZO2, PIGB, PIGN, PIGW, PIGX, PIK3AP1, PIK3C2G, PIK3CG, PIK3R6, PIP4K2A, PIP4K2C, PIP5K1A, PIRT, PITPNM3, PKD2, PKD2L1, PKD2L2, PKIG, PKN1, PKN2, PKP1, PKP4, PLA2G4D, PLA2G6
- PLAA, PLAUR, PLCB1, PLCB2, PLCD3, PLCD4, PLCG1, PLD1, PLEKHA4, PLEKHG3, PLEKHH2, PLEKHN1, PLEKHO2, PLIN4, PLPP1, PLPP2, PLPPR5, PLS1, PLS3, PLSCR1, PLVAP, PLXNA3, PLXNA4, PNCK, PNISR, PODXL, POLE, POPDC1, POU2F3, PPEF1, PPFIBP1, PPIP5K1, PPL, PPM1A, PPM1F, PPP1CA, PPP1R12A, PPP1R12B, PPP1R16A, PPP1R16B, PPP1R18, PPP1R27, PPP1R3C, PPP1R9A, PPP2R1B, PPP3R1, PPP3R2, PPP4C, PPP4R1, PPP6R3
- PPTC7, PRAME, PRC1, PRDX6, PRELP, PRIMA1, PRKCA, PRKCE, PRKCH, PRKCZ, PRKD1, PRKD3, PROM1, PROM2, PROSER2, PRR32, PRR7, PRRC2A, PRRG1, PRRT2, PRRT3, PRRT4, PRTG, PRX, PSCA, PSD2, PSKH1, PSMC5, PSMC6, PSMD9, PSTPIP1, PSTPIP2, PTAFR, PTCH2, PTCHD4, PTGDR, PTH1R, PTK2B, PTK6, PTK7, PTPN12, PTPN13, PTPN22, PTPN4, PTPRB, PTPRCAP, PTPRG, PTPRH, PTPRK, PTPRM
- PTPRR, PTPRS, PTX3, PURG, PVR, PXDC1, PXK, PYGL, PYGO2, RAB13, RAB23, RAB25, RAB26, RAB27B, RAB3GAP2, RAB41, RAB43, RAB8A, RAD52, RAET1G, RAET1L, RAF1, RAI2, RALA, RALBP1, RALGAPA2, RAMP3, RAPGEF2, RAPGEF4, RAPH1, RAPSN, RASAL1, RASAL2, RASAL3, RASD1, RASD2, RASGRP1, RASGRP2, RASGRP4, RASSF2, RASSF3, RC3H1, RCCD1, RDX, RECK, RELL1, REPS1, RET, RFLNB, RFPL1
- RFPL2, RFPL3, RFTN2, RGP1, RGR, RGS14, RGS3, RGS7BP, RGS8, RGS9BP, RHCE, RHD, RHEX, RHOA, RHOBTB2, RHOJ, RHOXF2, RHOXF2B, RIC8A, RIC8B, RIF1, RIGI, RILPL1, RIMBP3, RIMBP3B, RIMBP3C, RIMS2, RIOK2, RIOK3, RIPK1, RIPK4, RND1, RNF114, RNF145, RNF146, RNF149, RNF166, RNF39, ROBO1, ROBO2, ROBO3, ROBO4, ROM1, RP2, RPE, RPEL1, RPGRIP1L, RPIA, RPL36A, RPL36AL
- RPSA, RRAD, RRM1, RRP12, RSBN1L, RSKR, RSPH10B, RSPH10B2, RSPH3, RTL3, RTL4, RTN4R, RTN4RL1, RYR2, S100A13, S100A14, S100A16, S100A2, S100A3, S100A6, S100A9, SAMHD1, SAMSN1, SARG, SASH3, SAXO4, SC5D, SCAMP4, SCEL, SCHIP1, SCIN, SCN1A, SCN3B, SCN5A, SCN7A, SCN8A, SCN9A, SCNN1D, SCNN1G, SCRIB, SCUBE3, SDC2, SDC4, SDE2, SDHB, SEC16B, SEMA3C, SEMA4D, SEMA6D, SEPTIN2
- SEPTIN3, SERINC2, SERINC5, SERPINB3, SERPINB4, SFSWAP, SGCE, SH3BGR, SH3D21, SH3PXD2B, SHANK1, SHANK2, SHANK3, SHARPIN, SHISA6, SHROOM2, SHTN1, SIGLEC10, SIGLEC14, SIGLEC6, SIGLEC7, SIN3B, SIPA1, SIPA1L1, SIPA1L3, SIRT2, SKAP1, SLAMF6, SLC10A5, SLC12A2, SLC13A3, SLC13A5, SLC14A1, SLC16A1, SLC16A2, SLC16A3, SLC16A7, SLC17A5, SLC19A1, SLC19A3, SLC1A5, SLC1A6, SLC20A1, SLC22A16, SLC24A2, SLC24A4, SLC26A6, SLC27A1, SLC28A1, SLC2A1
- SLC2A12, SLC2A14, SLC2A2, SLC2A3, SLC2A5, SLC30A1, SLC30A8, SLC31A2, SLC34A1, SLC34A2, SLC35F5, SLC35G2, SLC36A4, SLC38A2, SLC38A5, SLC38A6, SLC38A7, SLC39A10, SLC39A14, SLC39A2, SLC39A6, SLC3A2, SLC40A1, SLC41A3, SLC43A1, SLC43A3, SLC45A4, SLC46A1, SLC46A3, SLC4A1AP, SLC4A2, SLC4A4, SLC4A7, SLC4A8, SLC4A9, SLC5A1, SLC5A12, SLC5A3, SLC5A6, SLC67A1, SLC6A14, SLC6A7, SLC7A14, SLC7A2, SLC7A4, SLC7A5, SLC7A6, SLC8A1, SLC9A1, SLC9A3
- SLC9A4, SLC9A5, SLC9A6, SLC9C2, SLCO1A2, SLCO1B1, SLCO1B3, SLCO4C1, SLCO5A1, SLIT1, SLITRK6, SLK, SMAGP, SMAP1, SMCO3, SMG6, SMOC1, SMPD2, SMPX, SNAP23, SNAP25, SNRK, SNTB2, SNTG2, SNUPN, SNX15, SNX9, SOCS3, SOCS5, SORBS1, SORBS3, SORCS1, SORT1, SOX11, SPAG16, SPANXN4, SPATA1, SPATA12, SPATA31F1, SPATC1L, SPG11, SPHK1, SPINK13, SPINT1, SPN, SPPL2B, SPPL3, SPRED3, SPRYD3, SPTBN2
- SPTLC2, SRC, SRD5A3, SRPK1, SRPRB, SRRM3, SSH1, SSH3, SSTR5, ST8SIA5, STAB1, STAC, STAMBP, STAMBPL1, STARD4, STAT2, STEAP4, STIP1, STK10, STK16, STK17A, STOM, STOML2, STOML3, STRN3, STX18, STX4, STXBP4, STYK1, SUCLG1, SUCLG2, SUMF2, SUN3, SUPT6H, SUSD2, SUSD6, SVIL, SWAP70, SYK, SYMPK, SYNC, SYNPO, SYPL2, SYT4, SYTL2, SYVN1, TACC2, TACR1, TACR2, TACSTD2
- TAOK1, TAPBP, TAS1R3, TAS2R10, TASP1, TBC1D10A, TBC1D2, TBC1D24, TBC1D30, TBC1D8, TBC1D9B, TBXA2R, TCAF2, TCHP, TCIM, TDG, TDO2, TDP1, TEC, TEK, TEKTIP1, TENM1, TENT4B, TES, TEX13C, TEX14, TEX55, TGFBR1, TGFBR2, TGM1, TGM2, THBS1, THBS2, THY1, TICAM1, TIGD7, TIMD4, TJP2, TJP3, TLN1, TLR10, TLR2, TLR4, TM2D2, TM4SF18, TM4SF20, TM4SF4, TM4SF5, TMC5, TMCO5A
- TMED8, TMEM101, TMEM108, TMEM121B, TMEM132C, TMEM139, TMEM176B, TMEM183A, TMEM218, TMEM222, TMEM229A, TMEM237, TMEM245, TMEM252, TMEM254, TMEM258, TMEM266, TMEM268, TMEM40, TMEM50A, TMEM52, TMEM61, TMEM63B, TMEM65, TMPRSS13, TMPRSS15, TMPRSS2, TMTC2, TNFRSF10D, TNFRSF11A, TNFRSF12A, TNFRSF14, TNFRSF21, TNFRSF25, TNFRSF8, TNFRSF9, TNFSF13B, TNIP3, TNK2, TNKS1BP1, TNNI2, TOGARAM2, TOPBP1, TOR2A, TP73, TPD52L1, TPRG1L, TPRN, TRABD2B, TRAIP
- TRAPPC13, TRAPPC14, TRAT1, TRDN, TREML1, TREML4, TRIB1, TRIM16, TRIM36, TRIM38, TRIM4, TRIM44, TRIM54, TRIM71, TRIML2, TRIO, TRIP6, TRMT1, TRMT10B, TRMT13, TRPM1, TRPM4, TRPM7, TRPV2, TRPV3, TSG101, TSGA13, TSHZ3, TSPAN15, TSPAN16, TSPAN5, TSPO2, TTC12, TTC17, TTC7B, TTLL12, TTLL13, TTLL5, TTYH1, TUB, TULP3, TWF2, TXK, TXNDC11, TXNIP, TYROBP, TYW3, UAP1, UBA3, UBA52
- UBAC1, UBAP1, UBE2A, UBE2B, UBE2C, UBE2D1, UBE2D2, UBE2D3, UBE2D4, UBE2K, UBE2QL1, UBE2S, UBQLN2, UBR2, UBTD1, UBXN11, UCN, UCP3, ULBP1, ULBP2, UNC5A, UNC79, UPF3A, UQCC1, UQCC6, USP14, USP2, USP20, USP21, USP29, USP53, UTP20, UTRN, VAMP5, VAMP8, VANGL1, VASP, VCPIP1, VIL1, VMA22, VPS36, VPS50, VSIG4, VTCN1, VWA5B1, VWA7, WAS, WASF2, WBP4, WDFY3
- WDR1, WDR11, WDR12, WDR13, WDR53, WDR6, WDR90, WIPF1, WWP1, XAGE2, XAGE3, XIAP, XIRP2, XPC, XPNPEP2, XPO6, XRN1, XYLT1, YBX1, YES1, YIPF1, YIPF4, YOD1, YTHDC1, ZBED3, ZBTB33, ZBTB8OS, ZDHHC2, ZDHHC20, ZDHHC22, ZDHHC5, ZEB2, ZFP41, ZFP90, ZFYVE28, ZGPAT, ZMYND10, ZNF10, ZNF18, ZNF185, ZNF2, ZNF227, ZNF229, ZNF276, ZNF277, ZNF337, ZNF397, ZNF407, ZNF474, ZNF503
- ZNF510, ZNF571, ZNF598, ZNF599, ZNF646, ZNF655, ZNF688, ZNF706, ZNF717, ZNF783, ZNF79, ZNF839, ZNG1A, ZNG1B, ZNG1C, ZNG1E, ZNG1F, ZSCAN22, ZSCAN29, ZSWIM1, ZSWIM8, ZYX